PhosphatidicacidHpspecific (cpd16113) in ModelSEED biochemistry

BiGG pa_Hp

Formed in:
- Glycerol-3-phosphate + Myristoyl-ACP + 19carboncyclopropane-ACP <=> 2 ACP + PhosphatidicacidHpspecific (rxn10926)
- H2O + CDP-DiacylglycerolHpspecific <=> CMP + 2 H+ + PhosphatidicacidHpspecific (rxn10964, EC 3.6.1.26)
- ATP + 1-2-DiacylglycerolHpspecific <=> ADP + H+ + PhosphatidicacidHpspecific (rxn11005)
Consumed in:
- CTP + H+ + PhosphatidicacidHpspecific <=> PPi + CDP-DiacylglycerolHpspecific (rxn10992, EC 2.7.7.41)